L-arginine:[L-arginyl-carrier protein] ligase (AMP-forming)
KEGG reaction R12573

Equation:
L-Arginine + Peptidyl-carrier protein + ATP <=> L-Arginyl-[pcp] + AMP + Diphosphate

Compounds:
  ATP (C00002, C10H16N5O13P3)
  Diphosphate (C00013, H4P2O7)
  AMP (C00020, C10H14N5O7P)
  L-Arginine (C00062, C6H14N4O2)
  Peptidyl-carrier protein (C21097, HSR)
  L-Arginyl-[pcp] (C22265)

Enzymes:
  L-arginine---[L-arginyl-carrier protein] ligase (EC 6.2.1.63)

Comment:
  two-step reaction (see R12572+R12574)

Cross-references:
  RHEA: 62495
